nocardicin nonribosomal peptide synthetase NocA
KEGG ortholog K19102
Symbol: nocA

[Reactions catalysed]
  5 ATP + 3 L-4-Hydroxyphenylglycine + L-Arginine + L-Serine + H2O <=> 5 AMP + 5 Diphosphate + Nocardicin G + L-4-Hydroxyphenylglycyl-L-arginine (R10880)

[Pathways]
  Monobactam biosynthesis (map00261)
  Metabolic pathways (map01100)
  Biosynthesis of secondary metabolites (map01110)

[Modules]
  Nocardicin A biosynthesis, L-pHPG + arginine + serine => nocardicin A (M00736)

[Functional classification]
  KEGG Orthology (KO) > Brite Hierarchies > Protein families: metabolism > Polyketide biosynthesis proteins
  Polyketide biosynthesis proteins > Nonribosomal peptide synthetase (NRPS) > Linear NRPS > Nocardicin synthetase

[References]
  Gunsior M et al. The biosynthetic gene cluster for a monocyclic beta-lactam antibiotic, nocardicin A. Chem Biol 11:927-38 (2004) doi:10.1016/j.chembiol.2004.04.012
